Biomass in an organism that the file does not name
Subsystem of OptFlux repository model iCce806, a genome-scale metabolic model of an organism that the file does not name. It holds 1 reaction.

reaction | equation | compartment | EC | gene rule | PMID
Average biomass formation equation | 0.001076 10 Formyltetrahydrofolate + 0.003736 Acetyl CoA + 0.001715 AMP + 544 ATP + 0.01905 Chlorophyll a + 0.008573 CoA + 0.08798 Cyanophycin dimer + 0.001088 DNA Cyanothece 51142 + 0.001041 FAD + 2.057 Glycogen + 544 H2O + 0.003587 lipid of Cyanothece 51142 + 0.001076 5 10 Methylenetetrahydrofolate + 0.01592 NAD+ + 0.0005083 Nicotinamide adenine dinucleotide reduced + 1.286e-05 NADP+ + 0.0007349 Nicotinamide adenine dinucleotide phosphate reduced + 0.0002699 Average protein of Cyanothece 51142 + 0.003896 RNA Cyanothece 51142 + 0.001408 Succinyl CoA + 0.01531 UDPglucose -> 544 ADP + 544 H+ + 544 Phosphate | cytosol | - | - | -